Organism: Homo sapiens

Regulation collected from pathway and interaction resources:
- Signalling regulators without a cited paper, each acts on [this complex]: CSF2 [CellPhoneDB]

Intercellular roles and location: receptor, transmembrane

Target: CSF2+CSF2RA+CSF2RB
Identifier: complex of P04141_P15509_P32927